Yohimbine
Bos taurus, Comparative Toxicogenomics Database, MeSH D015016

Effects on cell and tissue processes:
- Yohimbine inhibits the reaction [[COL2A1 protein co-treated with Adjuvants, Immunologic co-treated with Freund's Adjuvant] results in increased endopeptidase activity], in Neutrophils (PMID 27028940)
- Yohimbine inhibits the reaction [[COL2A1 protein co-treated with Adjuvants, Immunologic co-treated with Freund's Adjuvant] results in decreased glutathione biosynthetic process], in Knee Joint (PMID 27028940)
- Yohimbine inhibits the reaction [[COL2A1 protein co-treated with Adjuvants, Immunologic co-treated with Freund's Adjuvant] results in increased lipid catabolic process] (PMID 27028940)
- Yohimbine inhibits the reaction [[COL2A1 protein co-treated with Adjuvants, Immunologic co-treated with Freund's Adjuvant] results in decreased superoxide dismutase activity], in Knee Joint (PMID 27028940)
